# 5-fluorodeoxyuridine:phosphate deoxy-alpha-D-ribosyltransferase
KEGG reaction R08230

Equation:
5-FU + 2-Deoxy-D-ribose 1-phosphate <=> 5-Fluorodeoxyuridine + Orthophosphate

Compounds:
* Orthophosphate (C00009, H3PO4)
* 2-Deoxy-D-ribose 1-phosphate (C00672, C5H11O7P)
* 5-FU (C07649, C4H3FN2O2)
* 5-Fluorodeoxyuridine (C11736, C9H11FN2O5)

Substrate-product pairs:
* 5-FU / 5-Fluorodeoxyuridine (RC00063)

Pathways:
* Drug metabolism - other enzymes (map00983)

Enzymes:
* 2.4.2.24 1,4-beta-D-xylan synthase (EC 2.4.2.4)

Orthologs:
* thymidine phosphorylase (deoA, TYMP, K00758): human TYMP; E. coli deoA
